ditryptophenaline biosynthesis N-methyltransferase
KEGG ortholog K23647
Symbol: DTPB
EC: 2.1.1.-

## Reactions catalysed
  Cyclo(L-Trp-L-Phe) + S-Adenosyl-L-methionine <=> N-Methyl-cyclo(L-Trp-L-Phe) + S-Adenosyl-L-homocysteine (R12414)

## Pathways
  Biosynthesis of various other secondary metabolites (map00997)
  Metabolic pathways (map01100)
  Biosynthesis of secondary metabolites (map01110)

## Modules
  Ditryptophenaline biosynthesis, tryptophan + phenylalanine => ditryptophenaline (M00891)

## Cross-references
  COG: COG4301

## References
  Saruwatari T et al. Cytochrome P450 as dimerization catalyst in diketopiperazine alkaloid biosynthesis. Chembiochem 15:656-9 (2014) doi:10.1002/cbic.201300751
